Pathway figure: Coenzyme thiamine diphosphate displays a daily rhythm in the Arabidopsis nucleus
Paper: The coenzyme thiamine diphosphate displays a daily rhythm in the Arabidopsis nucleus. Zeenat B. Noordally, et al. Commun Biol. 2020;3:209. PMC7200797, F1

Caption: Thiamine monophosphate (TMP) is biosynthesized de novo in the chloroplast by condensation of hydroxymethylpyrimidine-phosphate (HMP-P) and hydroxyethylthiazole-phosphate (HET-P), which are derived from 5-aminoimidazole ribotide (AIR), nicotinamide adenine dinucleotide (NAD+) and glycine as precursors, followed by dephosphorylation and pyrophosphorylation to thiamine diphosphate (TDP) in the cytosol. The pathway involves the enzyme action of THIC, THI1, TH1, TPK and TH2, although the latter enzyme appears to be predominantly in the mitochondrion. TDP is needed for central metabolic pathways in organelles: the TCA cycle and the Calvin cycle, as well as glycolysis in the cytoplasm (not shown). While TPCs (TPC1 and TPC2) import TDP at the mitochondrial membrane, it is not known how TDP is transported into the chloroplast or nonphotosynthetic plastids, although the promiscuous transporter NCS1 is thought to import HMP or TDP (represented by the gray arrow and by “?”). In the nucleus, expression of the THIC gene is regulated by the circadian clock through a CCA1 binding site in its promoter and by the level of free TDP through a riboswitch present in the 3′-UTR. The biosynthesis de novo pathway of TDP is active in green tissue about 5 days after germination (indicated by a green triangle), whereas TDP is supplied through the action of TPK on thiamine in germinating seeds (indicated by a brown triangle). The blue arrow represents negative feedback regulation of HMP-P production caused by the binding of TDP to the THIC riboswitch in the nucleus. The red arrows represent the necessity to transport TDP into the organelles.
